# Escherichia phage homing endonuclease
KEGG ortholog K27652
